Relations of Homo sapiens MIR362 in Comparative Toxicogenomics Database, through Pathway Commons

MIR362 is affected by 2,3,7,8-tetrachlorodibenzodioxine [PMID 30096437]; Resveratrol [PMID 22016468, 25605016]; Silver [PMID 24974767]; all-trans-retinoic acid [PMID 23284745]; arsenite(3-) [PMID 22728250]; cadmium dichloride [PMID 20145152, 34662668]; doxorubicin [PMID 26842497]; formaldehyde [PMID 21147603]; hydrogen peroxide [PMID 26339600]; methamidophos [PMID 30602960]; paracetamol [PMID 27397436, 28545106]; quercetin [PMID 25896587]; rifampicin [PMID 24552687]; sodium arsenite [PMID 34032870].